Organism: Homo sapiens
EC: 1.2.1.36
Copies in the complex: 4

Reactions catalysed
9-cis-Retinal + NAD + Water => 9-cis-Retinoic acid + NADH
Vitamin A + NAD + Water => all-trans-Retinoic acid + NADH
Acrolein + NAD + Water => Acrylic acid + NADH + Hydrogen Ion
Aldophosphamide + NAD + Water => Carboxyphosphamide + NADH + Hydrogen Ion
Acrolein => Acrylic acid
Aldoifosfamide + Water + NAD => Carboxyifosfamide + NADH + Hydrogen Ion
Alcoifosfamide => Carboxyifosfamide
12-Hydroxynevirapine + Water + Oxygen => 4-Carboxynevirapine + Hydrogen peroxide

Function
Binds free retinal and cellular retinol-binding protein-bound retinal. Can convert/oxidize retinaldehyde to retinoic acid (By similarity).

Enzyme or complex: Retinal dehydrogenase 1 (ALDH1A1, UniProt P00352)